Pathway figure: TGFB signaling maintains homeostasis between the proliferation and apoptosis of normal epithelial cells by Smads or other Smad-independent downstream pathways
Paper: Transforming growth factor-β signaling in head and neck squamous cell carcinoma: Insights into cellular responses. Xin Pang, et al. Oncol Lett. 2018 Oct;16(4):4799-4806. PMC6144927, F1
Possible Homo sapiens genes, matched automatically to the figure's text: SMAD4, SMAD2, SMAD3, MYC, DAB2, MMP9, CDH1

Caption: TGF-β signaling maintains homeostasis between the proliferation and apoptosis of normal epithelial cells by Smads or other Smad-independent downstream pathways. Increased levels of TGF-β contribute to angiogenesis, thus shaping a tumor microenvironment that allows uncontrolled epithelial proliferation. Increased DAB2 and activated Ras/MAPK signaling pathway, as well as defective TGF-β signaling, which includes changes in Smad4, TβRI and TβRII, are in favor of uncontrolled proliferation of transformed cells. In addition, TGF-β induces increased MMP-9 and decreased E-cadherin levels, which are hallmarks of EMT. Furthermore, tumor and stromal cells produce increased TGF-β levels, forming a vicious cycle. TGF-β, transforming growth factor-β; DAB2, disabled homolog 2; MAPK, mitogen-activated protein kinase; TβR, TGF-β receptor; MMP-9, matrix metalloprotease 9; EMT, epithelial-mesenchymal transition; ERK, extracellular signal-regulated kinase; TAK1-p38/JNK, TGF-β-activated kinase 1-p38/c-Jun N-terminal kinase; SBE, Smad-binding element.
